MNXR115860: probable enoyl CoA-hydratase/isomerase

Reaction: a 4-saturated (2E)-enoyl-CoA (MNXM728526) = a (3Z)-3-enoyl-CoA (MNXM737278)
Not balanced or not checked.
Compounds:
- a 4-saturated (2E)-enoyl-CoA (MNXM728526; chebi:85097), C25H35N7O17P3S*, charge -4, SMILES [*]C/C=C/C(=O)SCCNC(=O)CCNC(=O)[C@H](O)C(C)(C)COP(=O)([O-])OP(=O)([O-])OC[C@H]1O[C@@H](N2C=NC3=C2N=CN=C3N)[C@H](O)[C@@H]1OP(=O)([O-])[O-]
- a (3Z)-3-enoyl-CoA (MNXM737278; metacycM:CIS-DELTA3-ENOYL-COA), C25H35N7O17P3S*, charge -4, SMILES [*]/C=C\CC(=O)SCCNC(=O)CCNC(=O)[C@H](O)C(C)(C)COP(=O)([O-])OP(=O)([O-])OC[C@H]1O[C@@H](N2C=NC3=C2N=CN=C3N)[C@H](O)[C@@H]1OP(=O)([O-])[O-]
EC numbers: 5.3.3.8 (Delta(3)-Delta(2)-enoyl-CoA isomerase)

The same reaction in each source database:
- MetaCyc ENOYL-COA-DELTA-ISOM-RXN (probable enoyl CoA-hydratase/isomerase; probable enoyl-CoA hydratase/isomerase): a (3Z)-3-enoyl-CoA <=> a (2E)-2-enoyl-CoA
